Pathway figure: Modular functional architecture of Tregs: Core suppressive mechanisms, lineage stability, and tissue-specific adaptations
Paper: Regulatory T cells from concept to clinic: The 2025 Nobel Prize and its implications for immune-mediated diseases and cancer. Chien-Hao Huang, et al. Biomed J. 2026 Apr;49(2). PMC13089156, F2
Candidate Homo sapiens genes, from OCR of the figure and alias matching: CD4, ADO, FOXP3, CD86, CD80, APC, LAG3, RUNX1, IRF4, BATF, BACH2
Candidate Mus musculus genes, from OCR of the figure and alias matching: Cd4, Ado, Foxp3, Cd86, Cd80, Apc, Runx1, Irf4, Batf, Bach2, 107080640

Caption: The modular functional architecture of Tregs: Core suppressive mechanisms, lineage stability, and tissue-specific adaptations. (1). Cytokine-mediated control. FOXP3+ Tregs secrete inhibitory cytokines, including IL-10, TGF-β, and IL-35, to dampen effector T cell proliferation and condition dendritic cells. (2). Metabolic conditioning. Tregs enforce metabolic suppression through high-affinity IL-2 consumption (via CD25), depriving effector cells of growth signals, and generate immunosuppressive adenosine via the CD39/CD73 ectoenzymatic pathway. (3). Checkpoint-driven suppression. Contact-dependent mechanisms involve CTLA-4, PD-1, LAG-3, and other checkpoint molecules, which physically downregulate co-stimulatory ligands (CD80/86) or modulate signaling on antigen-presenting cells (APCs). (4). Tissue adaptation. Tregs acquire context-specific phenotypes, such as RORγt+ expression in the gut or amphiregulin production in liver repair, to maintain homeostasis in diverse tissue niches. (5). Epigenetic stabilization. Lineage identity is preserved by FOXP3-dependent chromatin remodeling, including CNS2 demethylation and the coordinated binding of core transcription factors (NFAT, Runx1, IRF4, BATF) to resist inflammatory destabilization. (6). Peripheral induction (pTregs). Under tolerogenic conditions (TGF-β, retinoic acid), naïve CD4+ T cells convert into FOXP3+ pTregs, a pathway critical for mucosal and oral tolerance
